MNXR172257: cyanidin 3-O-glucoside 5-O-glucosyltransferase (acyl-glucose)

Reaction: Cyanidin 3-O-beta-D-glucoside (MNXM1099725) + aldehydo-D-glucose (MNXM1364062) = cyanidin 3,5-di-O-beta-D-glucoside (MNXM1371151) + H2O (WATER)
Not balanced or not checked.
Compounds:
- Cyanidin 3-O-beta-D-glucoside (MNXM1099725; sabiorkM:30194)
- aldehydo-D-glucose (MNXM1364062; chebi:42758), C6H12O6, charge 0, SMILES O=C[C@H](O)[C@@H](O)[C@H](O)[C@H](O)CO
- cyanidin 3,5-di-O-beta-D-glucoside (MNXM1371151; chebi:71511), C27H30O16, charge 0, SMILES [O-]C1=CC2=[O+]C(C3=CC(O)=C(O)C=C3)=C(O[C@@H]3O[C@H](CO)[C@@H](O)[C@H](O)[C@H]3O)C=C2C(O[C@@H]2O[C@H](CO)[C@@H](O)[C@H](O)[C@H]2O)=C1
- H2O (WATER; mnx:WATER), H2O, charge 0, SMILES [H]O[H]
EC numbers: 2.4.1.299 (cyanidin 3-O-glucoside 5-O-glucosyltransferase (acyl-glucose)); 2.4.1.300 (cyanidin 3-O-glucoside 7-O-glucosyltransferase (acyl-glucose))

The same reaction in each source database:
- SABIO-RK 14378: H2O + Cyanin = Glucose + Cyanidin 3-O-beta-D-glucoside
